MNXR171676: cyclohexane-1-carbonyl-CoA reductase (NADP(+))

Reaction: H(+) (MNXM1) + NADPH (MNXM738702) + (3R,4R)-3,4-dihydroxycyclohexa-1,5-diene-1-carbonyl-CoA (MNXM747783) = NADP(+) (MNXM5) + (4R,5R)-4,5-dihydroxycyclohex-2-ene-1-carbonyl-CoA (MNXM747784)
Mass and charge balanced.
Compounds:
- H(+) (MNXM1; mnx:PROTON), H, charge 1, SMILES [H+]
- NADPH (MNXM738702; chebi:57783), C21H26N7O17P3, charge -4, SMILES NC(=O)C1=CN([C@@H]2O[C@H](COP(=O)([O-])OP(=O)([O-])OC[C@H]3O[C@@H](N4C=NC5=C4N=CN=C5N)[C@H](OP(=O)([O-])[O-])[C@@H]3O)[C@@H](O)[C@H]2O)C=CC1
- (3R,4R)-3,4-dihydroxycyclohexa-1,5-diene-1-carbonyl-CoA (MNXM747783; chebi:144823), C28H38N7O19P3S, charge -4, SMILES CC(C)(COP(=O)([O-])OP(=O)([O-])OC[C@H]1O[C@@H](N2C=NC3=C2N=CN=C3N)[C@H](O)[C@@H]1OP(=O)([O-])[O-])[C@@H](O)C(=O)NCCC(=O)NCCSC(=O)C1=C[C@@H](O)[C@H](O)C=C1
- NADP(+) (MNXM5; chebi:58349), C21H25N7O17P3, charge -3, SMILES NC(=O)C1=CC=C[N+]([C@@H]2O[C@H](COP(=O)([O-])OP(=O)([O-])OC[C@H]3O[C@@H](N4C=NC5=C4N=CN=C5N)[C@H](OP(=O)([O-])[O-])[C@@H]3O)[C@@H](O)[C@H]2O)=C1
- (4R,5R)-4,5-dihydroxycyclohex-2-ene-1-carbonyl-CoA (MNXM747784; chebi:144824), C28H40N7O19P3S, charge -4, SMILES CC(C)(COP(=O)([O-])OP(=O)([O-])OC[C@H]1O[C@@H](N2C=NC3=C2N=CN=C3N)[C@H](O)[C@@H]1OP(=O)([O-])[O-])[C@@H](O)C(=O)NCCC(=O)NCCSC(=O)C1C=C[C@@H](O)[C@H](O)C1
EC numbers: 1.3.1.120 (cyclohexane-1-carbonyl-CoA reductase (NADP(+)))

The same reaction in each source database:
- MetaCyc RXN-20418: (4R,5R)-4,5-dihydroxycyclohex-2-ene-1-carbonyl-CoA + NADP+ <= (3R,4R)-3,4-dihydroxycyclohexa-1,5-diene-1-carbonyl-CoA + NADPH + H+
- Rhea 61576: (4R,5R)-4,5-dihydroxycyclohex-2-ene-1-carbonyl-CoA + NADP(+) = (3R,4R)-3,4-dihydroxycyclohexa-1,5-diene-1-carbonyl-CoA + NADPH + H(+)
